Organism: Mus musculus
Source: PhosphoSitePlus regulatory sites

Modified sites with a known effect (2):
- S153 phosphorylation: AERKKRLsVVGPPNR | process: signaling pathway regulation | note: cAMP-regulated growth factor receptor signaling | PMID 16581779
- T283 phosphorylation: EYNDGRKtFPRARRT | function: molecular association, regulation; enzymatic activity, inhibited; protein conformation | process: cell growth, induced; transcription, inhibited | protein binding: 14-3-3 epsilon (induced) | note: dimerization, transcription of GAL4-c-Jun was increased in T283A mutant | PMID 23963453

Protein: Map3k2 (mitogen-activated protein kinase kinase kinase 2)
Protein type: EC 2.7.11.25; KINASE; Kinase, protein; Protein kinase, STE; Protein kinase, Ser/Thr (non-receptor)
UniProt: Q61083
